Possible Homo sapiens genes, matched automatically to the figure's text: CD109, CD14, TLR4, SMAD2, SMAD3, STAT3, MYD88, TNF, CD27, EGFR, FOLR1

Caption: Glycosylphosphatidylinositol anchor proteins (GPI-APs) play a role in several cellular signal transduction pathways. In this section, we describe several classical GPI-APs and their roles in cellular signal transduction. CD109 negatively regulates TGF‐β signalling, while it can activate the Jak-STAT3 pathway to drive tumour metastasis. CD14 can activate TLR4 to trigger signalling pathways, including INF, tnf-α and IL-6 signalling, to initiate the immune response. Folate binds to FOLR1 to activate MEK/ERK signalling and the Jak-STAT3 pathway. ART could trigger NAD + -induced cell death. uPAR binds to Upa to stimulate the association of EGFR and β1 integrin to activate MEK/ERK signalling. ER endoplasmic reticulum
Paper: Protein lipidation in health and disease: molecular basis, physiological function and pathological implication. Yuan Yuan, et al. Signal Transduct Target Ther. 2024;9(NA). PMC10940682, F10
Pathway figure: Glycosylphosphatidylinositol anchor proteins (GPI-APs) play a role in several cellular signal transduction pathways
